(2E)-N-[(5Z)-dodecenoyl]-2-dehydrotyrosine + ATP = (E)-[(4Z)-undecenyl]tyrazolone + AMP + diphosphate
Rhea reaction RHEA:88943

Participants:
- (2E)-N-[(5Z)-dodecenoyl]-2-dehydrotyrosine [(2E)-N-[(5Z)-dodecenoyl)-2-dehydrotyrosine(1-)]: CHEBI:747714; formula C21H28NO4, charge -1
- ATP [ATP(4−)]: CHEBI:30616; formula C10H12N5O13P3, charge -4; SMILES Nc1ncnc2c1ncn2[C@@H]1O[C@H](COP(=O)([O-])OP(=O)([O-])OP(=O)([O-])[O-])[C@@H](O)[C@H]1O
- (E)-[(4Z)-undecenyl]tyrazolone: CHEBI:747676; formula C21H27NO3, charge 0
- AMP [adenosine 5'-monophosphate(2−)]: CHEBI:456215; formula C10H12N5O7P, charge -2; SMILES Nc1ncnc2c1ncn2[C@@H]1O[C@H](COP(=O)([O-])[O-])[C@@H](O)[C@H]1O
- diphosphate [diphosphate(3−)]: CHEBI:33019; formula HO7P2, charge -3; SMILES O=P([O-])([O-])OP(=O)([O-])O
Status: approved, chemically balanced.
Specific form of: a (2E)-N-acyl-2-dehydrotyrosine + ATP = an (E)-alkyltyrazolone + AMP + diphosphate (RHEA:88263)

Literature: PMID:37328106, PMID:34099916
